Subunit: TIMM50
Organism: Homo sapiens

Complexes listed under this subunit:
TIM50-COIL complex: COIL, TIMM50 [CORUM, Compleat; PMID 16008839]
TIM50-TIM23 complex, mitochondrial: TIMM23, TIMM50 [CORUM; PMID 15044455]
mitochondrial inner membrane presequence translocase complex: TIMM23, TIMM17B, TIMM50, DNAJC19, TIMM17A, TIMM21, PAM16, DNAJC15 [Compleat; PMID 12437925]
TIM23 complex: TIMM23, TIMM44, HSPA9, ROMO1, TIMM50, GRPEL2, DNAJC19, TIMM17A, TIMM21, GRPEL1, PAM16, DNAJC15 [ComplexPortal, SIGNOR; PMID 14755292, 10339406, 32074073]
mitochondrial inner membrane presequence translocase complex: TIMM23, TIMM44, TIMM17B, SLC25A6, TIMM10, TIMM50, TIMM17A [Compleat; PMID 2541251, 10552927, 10339406, 15044455]
TIM23 mitochondrial inner membrane pre-sequence translocase complex, TIM17B variant: TIMM23, TIMM44, TIMM17B, HSPA9, ROMO1, TIMM50, GRPEL2, DNAJC19, TIMM21, GRPEL1, PAM16, DNAJC15 [ComplexPortal; PMID 14755292, 10339406, 32074073]